2-amino-4-(4-methoxyphenyl)-7-(naphthalen-1-yl)-5-oxo-5,6,7,8-tetrahydro-4H-chromene-3-carbonitrile
Rattus norvegicus, Comparative Toxicogenomics Database, MeSH C553295

2-amino-4-(4-methoxyphenyl)-7-(naphthalen-1-yl)-5-oxo-5,6,7,8-tetrahydro-4H-chromene-3-carbonitrile results in decreased activity of protein:
- Slc1a3 (PMID 22645130)
